Race between Host Antiviral Innate Immunity and the Immune Evasion Strategies of Herpes Simplex Virus 1
The Race between Host Antiviral Innate Immunity and the Immune Evasion Strategies of Herpes Simplex Virus 1. Huifang Zhu, et al. Microbiol Mol Biol Rev. 2020 Dec;84(4):e00099-20. PMC7528619, F2

Evasion of the DNA sensor-mediated IFN-I signaling pathway by HSV-1. Cytosolic DNA sensors, such as cGAS, IFI16, DDX41, and DAI, recognize double-stranded DNA in the cytosol and trigger IFN-I production through the transmission of a series of signals. Multiple steps in the DNA-sensing signaling pathway can be targeted by HSV-1 proteins, including both DNA sensor-mediated viral recognition and subsequent signaling. Many adaptors and transcription factors further downstream in the DNA sensor-mediated signaling pathway, such as TBK1, IRF3, p65, and p50, are shared by the RLR-mediated IFN-I signaling pathway. Therefore, it is plausible to consider that viral proteins targeting these molecules in the RLR-mediated signaling pathway may inhibit cytosolic DNA-sensing signals through a similar mechanism. Solid lines indicate confirmed interactions between adaptors and HSV-1 proteins. Dashed lines indicate uncertain interactions or that the underlying mechanism is not known. CBP, CREB-binding protein; P, phosphate; U, ubiquitin. (Based on data from reference .)

Text mining of the figure suggests these Homo sapiens genes: DDX41, IFI16, CGAS, CTNNB1, IRF3
